Organism: Homo sapiens
Source: CORUM
Purification: coimmunoprecipitation
Reference: PMID 12506124

Subunits (3):
- PPP2CA (protein phosphatase 2 catalytic subunit alpha): Serine/threonine-protein phosphatase 2A catalytic subunit alpha isoform
- PPP2R1A (protein phosphatase 2 scaffold subunit Aalpha): Serine/threonine-protein phosphatase 2A 65 kDa regulatory subunit A alpha isoform
- PPP2R3A (protein phosphatase 2 regulatory subunit B''alpha): Serine/threonine-protein phosphatase 2A regulatory subunit B'' subunit alpha

Complex: PPP2CA-PPP2R1A-PPP2R3A complex
Functions: enzyme regulator activity; regulation of catalytic activity
